Relations of Homo sapiens 1,2-diacyl-sn-glycero-3-phosphocholine(1+) in HumanCyc, through Pathway Commons
Pathway Commons derived these pairs by rule from the database's reactions. Any PMIDs belong to those reactions, and may not test the pair.

1,2-diacyl-sn-glycero-3-phosphocholine(1+) is produced from 1-O-acyl-sn-glycero-3-phosphocholine(1+); acyl-CoA.
1,2-diacyl-sn-glycero-3-phosphocholine(1+) is used to produce sphingomyelin d18:1(1+) [PMID 14685263]; steroid ester.
1,2-diacyl-sn-glycero-3-phosphocholine(1+) reacts with ceramide; sterol.